Organism: Arabidopsis thaliana
Source: ATRM (Arabidopsis Transcriptional Regulatory Map)

Repressed targets (1):
- KNAT1 (AT4G08150), homeobox knotted-like protein: PMID 18398054, 18424140, 17873098

Regulon: BLH2 regulon
Regulator gene: AT4G36870, BEL1-like homeodomain 2
